phospholipid remodeling (phosphatidate, yeast) (MetaCyc pathway; reactions matched in BKMS-react)

1. 1-oleoyl-sn-glycerol-3-phosphate + oleoyl-CoA = CoA + 1,2-oleoyl-sn-glycerol-3-phosphate
   enzyme: 1-alkenylglycerophosphoethanolamine O-acyltransferase (EC 2.3.1.121) [Homo sapiens LPCAT4; Mus musculus Lpcat4]; 1-acylglycerophosphocholine O-acyltransferase (EC 2.3.1.23) [Homo sapiens LPCAT4, MBOAT1, MBOAT2, LPCAT3, LPCAT1, LPCAT2, PRDX6; Mus musculus Lpcat4, Mboat1, Mboat2, Lpcat3, Lpcat1, Lpcat2, Prdx6; Saccharomyces cerevisiae S288C ALE1, SLC1; Arabidopsis thaliana LPEAT1, LPEAT2, LPCAT1, LPCAT2]; 1-acylglycerol-3-phosphate O-acyltransferase (EC 2.3.1.51) [Homo sapiens ABHD5, GPAT2, GPAT3, LCLAT1, MBOAT2, LPCAT1, LPCAT2, AGPAT1, AGPAT2, AGPAT3, AGPAT4, AGPAT5; Mus musculus Abhd5, Gpat2, Gpat3, Lclat1, Lpcat1, Lpcat2, Agpat1, Agpat2, Agpat3, Agpat4, Agpat5, Pnpla3; Saccharomyces cerevisiae S288C ALE1, ICT1, LOA1, SLC1; Escherichia coli K-12 plsC, yihG; Arabidopsis thaliana At4g24160, LPAT1, LPAT2, LPAT3, LPAT4, LPAT5, LPEAT1]
   note: natural substrates
   ids: MetaCyc RXN-15043; SABIO-RK 14856; BRENDA BS375556
2. bisoleoyl phosphatidate + H2O = 1-oleoyl-sn-glycerol 3-phosphate + oleate + H+
   enzyme: phospholipase A2 (EC 3.1.1.4) [Homo sapiens ABHD3, PLA2G1B, PLA2G4A, PLA2G4B, PLA2G4C, PLA2G4D, PLA2G4E, PLA2G4F, PLA2G3, PLA2G5, PLA2G2A, PLA2G2D; Mus musculus Abhd3, Pla2g1b, Pla2g4a, Pla2g4b, Pla2g4c, Pla2g4d, Pla2g4e, Pla2g4f, Pla2g3, Pla2g5, Pla2g2a, Pla2g2c; Saccharomyces cerevisiae S288C LPL1; Escherichia coli K-12 pldA; Arabidopsis thaliana PLA2-ALPHA, PLA2-BETA, PLA2-GAMMA, PLA2-DELTA]
   note: natural substrates
   ids: MetaCyc RXN-15068
Gene names in square brackets are Swiss-Prot proteins with that EC number.